Mitochondrial pathway: Electron carriers
Species: Mus musculus
Database: MitoCarta3.0 (Rath et al. 2021, PMID:33174596)
Parent terms: is a Metabolism
Child terms with annotated genes: Cytochromes (5); Q-linked reactions, other (11)

Cytochromes (5):
Cyb5b, Cyc1, Cyct, Cycs, mt-Cytb

Q-linked reactions, other (11):
Chdh, Dhodh, Etfa, Etfb, Etfbkmt, Etfdh, Etfrf1, Gpd2, Prodh, Prodh2, Sqor
